CNDP1 (Homo sapiens): relations recorded in PathBank
Pathway Commons derived these pairs by rule from the database's reactions. Any PMIDs belong to those reactions, and may not test the pair.

CNDP1 catalyses a step that follows the step catalysed by CBS; MTHFD1; MTHFD2.